C1qtnf9 (MGI:MGI:3045252)
GO-CAM causal activity model. Organism: Mus musculus.

Annotated activities:
- C1qtnf9 has hormone activity [direct assay: PMID 23842676]
- C1qtnf9 has identical protein binding; input C1qtnf9 [physical interaction: PMID 18783346]
- C1qtnf9 acts causally upstream of or within positive regulation of cellular response to insulin stimulus [direct assay: PMID 23842676]
- C1qtnf9 acts causally upstream of or within negative regulation of cell size (occurs in adipocyte) [direct assay: PMID 23842676]
- C1qtnf9 acts causally upstream of or within fatty acid oxidation (occurs in skeletal muscle tissue) [direct assay: PMID 23842676]
- C1qtnf9 acts causally upstream of or within fatty acid oxidation [sequence orthology: PMID 23842676]
- C1qtnf9 acts causally upstream of or within positive regulation of protein serine/threonine kinase activity [sequence orthology: PMID 23842676]
- C1qtnf9 acts causally upstream of or within energy homeostasis [direct assay: PMID 23842676]
- C1qtnf9 acts causally upstream of or within fatty acid oxidation (occurs in liver) [direct assay: PMID 23842676]
- C1qtnf9 acts causally upstream of or within positive regulation of protein serine/threonine kinase activity (occurs in skeletal muscle tissue; input PR:000049963; input PR:000049971; output PR:000049968; output PR:000049962) [direct assay: PMID 23842676]
- C1qtnf9 has protein binding; input Adipoq [physical interaction: PMID 18783346]
Other statements:
- C1qtnf9 (located in extracellular region) [direct assay: PMID 18783346]